L-methionine biosynthesis III

Organisms with evidence: Corynebacterium glutamicum, Leptospira meyeri, Saccharomyces cerevisiae, [Brevibacterium] flavum
Source: MetaCyc
The source copy stores no step order; order and directions below are inferred from shared metabolites.

Identifier: HSERMETANA-PWY
Synonyms: L-methionine biosynthesis by sulfhydrylation
Pathway class: L-methionine De Novo Biosynthesis
Part of: superpathway of L-methionine biosynthesis (by sulfhydrylation)
Sub-pathways: L-homocysteine biosynthesis
Linked pathways: L-homoserine -> L-homoserine biosynthesis
Expected taxonomic range: Fungi; Bacteria
Key reactions: homoserine O-acetyltransferase; O-acetylhomoserine sulfhydrylase
References: PMID 11832514, 9440513, 11844756, 7096282, 12951250, 12948640, 7275950, 3309561, 9409150, 10482527

Summary:
L-methionine (met) is an essential amino acid and is required for a number of important cellular functions, including the initiation of protein synthesis, the methylation of DNA, rRNA and xenobiotics, and the biosynthesis of cysteine, phospholipids and polyamines.

Some bacteria, yeast and fungi can directly assimilate inorganic sulfur for the biosynthesis of sulfur-containing amino acids. Such a direct sulfhydrylation pathway for the biosynthesis of methionine is shown here. L-homoserine is biosynthesized from L-aspartate as shown in homoserine biosynthesis.

L-homoserine is activated through esterification to form the O-acetyl ester. Hydrogen sulfide (H2S), the final product of microbial sulfate reduction (see sulfate reduction I (assimilatory)) reacts with O-acetylated homoserine, with replacement of the acetyl group by sulfide to form L-homocysteine.

L-homocysteine is methylated to L-methionine via either a cobalamin-independent enzyme (EC 2.1.1.13) or a cobalamin-dependent enzyme (EC 2.1.1.14), depending upon the species or growth conditions [PMID 9409150, 12948640].

Another route of microbial methionine biosynthesis involves the use of organic sulfur through transsulfuration of O-acylated homoserine with L-cysteine to form L-cystathionine, which is then cleaved to L-homocysteine, followed by methylation to L-methionine (see MetaCyc pathway methionine biosynthesis I) (reviewed in [PMID 3309561]).

The O-acyl group of homoserine is an acetyl group in fungi, yeast, and most Gram-positive bacteria, and a succinyl group in enteric bacteria and some other Gram-negative bacteria, such as Pseudomonas aeruginosa and Pseudomonas putida ([PMID 10482527, 3309561, 9409150]).

Organisms for which there is evidence for the existence of a direct sulfhydrylation pathway for methionine biosynthesis include Saccharomyces cerevisiae (reviewed in [PMID 9409150]), the spirochete Leptospira myeri [PMID 9440513, 12951250], Bacillus subtilis [PMID 11832514], [Brevibacterium] flavum [PMID 7096282, 7275950], Corynebacterium glutamicum [PMID 11844756], Pseudomonas aeruginosa [PMID 10482527], and Pseudomonas putida [PMID 10482527]. In these organisms, there is also evidence for the transsulfuration pathway, and the use of one pathway may predominate over the other. In Escherichia coli and other enteric bacteria only the transsulfuration pathway is used (Greene, R.C. in [Neidhardt87] pp. 542-560).

The presence of EC 2.5.1.49, O-acetylhomoserine aminocarboxypropyltransferase is considered indicative of the presence of a direct sulfhydrylation pathway.

Reactions in order:
1. L-homoserine + acetyl-CoA <=> O-acetyl-L-homoserine + coenzyme A (EC 2.3.1.31; HOMOSERINE-O-ACETYLTRANSFERASE-RXN)
   enzyme: homoserine O-acetyltransferase [Agrobacterium tumefaciens], encoded by metA (Atu2718)
   enzyme: homoserine O-acetyltransferase [Corynebacterium glutamicum], encoded by metX (Cgl0652)
   enzyme: homoserine O-acetyltransferase [Leptospira meyeri], encoded by metX (P94891)
   enzyme: homoserine O-acetyltransferase, gene not recorded; inhibited by L-selenomethionine, L-methionine, trifluoromethionine, α-methylmethionine, S-adenosyl-L-methionine (noncompetitive), L-ethionine
   enzyme: homoserine O-acetyltransferase [Saccharomyces cerevisiae], encoded by met2 (YNL277W); inhibited by L-homocysteine, S-adenosyl-L-methionine, L-cysteine, O-acetyl-L-serine, O-succinyl-L-homoserine, O-phospho-L-homoserine, penicillamine, S-adenosyl-L-homocysteine, O-acetyl-L-homoserine
2. O-acetyl-L-homoserine + hydrogen sulfide <=> H+ + L-homocysteine + acetate (EC 2.5.1.49; ACETYLHOMOSER-CYS-RXN)
   enzyme: O-acetylhomoserine sulfhydrylase [Leptospira meyeri], encoded by metY (P94890); inhibited by S-adenosyl-L-methionine, L-methionine
   enzyme: O-acetylhomoserine sulfhydrylase [Corynebacterium glutamicum], encoded by metY (Cgl0653)
   enzyme: O-acetylhomoserine sulfhydrylase, gene not recorded; cofactors: pyridoxal 5'-phosphate; inhibited by L-homoserine, O-acetyl-L-serine, L-methionine
   enzyme: O-acetylhomoserine sulfhydrylase [Saccharomyces cerevisiae], encoded by met17 (YLR303W); cofactors: pyridoxal 5'-phosphate; inhibited by L-methionine (competitive), L-homoserine (competitive), O-succinyl-L-homoserine (competitive), L-penicillamine, semicarbazide, phenylhydrazine, hydroxylamine
3. 5-methyltetrahydropteroyl tri-L-glutamate + L-homocysteine => tetrahydropteroyl tri-L-glutamate + L-methionine (EC 2.1.1.14; HOMOCYSMET-RXN)
   enzyme: 5-methyltetrahydropteroyltriglutamate:homocysteine S-methyltransferase, gene not recorded (protein methionine synthase)
   enzyme: methionine synthase [Arabidopsis thaliana], encoded by AtMS2 (At3g03780); located in cytosol
   enzyme: cobalamin-independent homocysteine transmethylase [Escherichia coli], encoded by metE (b3829); cofactors: Zn2+; inhibited by EDTA, 5-methyl-tetrahydropteroyl-α-glutamylglutamate, pteroyl-γ-glutamyl-γ-glutamylglutamate (competitive), tetrahydropteroyl-α-glutamylglutamate (competitive); located in cytosol
   enzyme: cobalamin-independent homocysteine transmethylase [Bacillus subtilis], encoded by metE (BSU13180)
   enzyme: cobalamin-independent methionine synthase [Corynebacterium glutamicum], encoded by metE (Cgl1139)
   enzyme: homocysteine methyltransferase [Saccharomyces cerevisiae], encoded by met6 (YER091C)
   enzyme: methionine synthase, gene not recorded; inhibited by phosphate, EDTA
   enzyme: methionine synthase, gene not recorded
   enzyme: cobalamin-independent homocysteine transmethylase [Solanum tuberosum], encoded by StMS1
   enzyme: cobalamin-independent homocysteine transmethylase [Arabidopsis thaliana], encoded by AtMS1; located in cytosol
   enzyme: cobalamin-independent homocysteine transmethylase [Catharanthus roseus], encoded by metE; located in cytosol
4. L-homocysteine + a 5-methyltetrahydrofolate => L-methionine + a tetrahydrofolate (EC 2.1.1.13; HOMOCYSMETB12-RXN)
   enzyme: methionine synthase [Escherichia coli], encoded by metH (b4019); cofactors: methylcob(III)alamin, Zn2+; inhibited by L-methionine, 5,6,7,8-tetrahydrofolate; located in cytosol
   enzyme: methionine synthase [Methanothermobacter thermautotrophicus], encoded by metE (MTBMA_c11710); cofactors: a methylcobamide
   enzyme: methionine synthase [Homo sapiens], encoded by MTR (Q99707); cofactors: methylcob(III)alamin
   enzyme: cob(I)alamin-dependent methionine synthase [Corynebacterium glutamicum], encoded by metH (Q8NQD1)
   enzyme: methionine synthase, gene not recorded; cofactors: methylcob(III)alamin
   enzyme: cobalamin-dependent methionine synthase [Rattus norvegicus], encoded by Mtr
   enzyme: cobalamin-dependent methionine synthase [Phaeobacter inhibens], encoded by PGA1_c13350 (I7EYQ6), PGA1_c13370 (I7EW88), PGA1_c16040 (I7E0U3)
   follows step 2

Genes (16): metA, metX, met2, metY, met17, AtMS2, metE, met6, StMS1, AtMS1, metH, MTR, Mtr, PGA1_c13350, PGA1_c13370, PGA1_c16040
